PHO4 (SGD:S000001930)
Organism: Saccharomyces cerevisiae S288C
Type: Gene Ontology causal activity model

Annotated activities:
- PHO4 has DNA-binding transcription factor activity; input PHO5; part of cellular response to phosphate starvation [mutant phenotype: PMID 2183025]
- PHO4 acts in positive regulation of transcription by RNA polymerase II (part of cellular response to phosphate starvation; input PHO5) [genetic interaction, mutant phenotype: PMID 3139496, PMID 3915785]
- PHO4 acts in cellular response to phosphate starvation [direct assay: PMID 10320381]
- PHO4 acts in positive regulation of phosphate metabolic process [genetic interaction: PMID 3915785]
- PHO4 acts in chromatin remodeling [mutant phenotype: PMID 2196175]
- PHO4 has sequence-specific DNA binding; input PHO5 [direct assay: PMID 2664469]
- PHO4 has sequence-specific DNA binding [high throughput direct assay: PMID 19158363]
Other statements:
- PHO4 (located in cytoplasm) [direct assay: PMID 10320381]
- PHO4 (located in nucleus) [direct assay: PMID 10320381]